MNXR145305: indolepyruvate ferredoxin oxidoreductase

Reaction: CO2 (MNXM13) + (indol-3-yl)acetyl-CoA (MNXM735462) + 2 Ferredoxin (reduced) 2[4Fe-4S] (MNXM96998) = indole-3-pyruvate (MNXM315) + CoA (MNXM727276) + 2 Ferredoxin (oxidized) 2[4Fe-4S] (MNXM96997)
Not balanced or not checked.
Compounds:
- CO2 (MNXM13; chebi:16526), CO2, charge 0, SMILES O=C=O
- (indol-3-yl)acetyl-CoA (MNXM735462; chebi:57271), C31H39N8O17P3S, charge -4, SMILES CC(C)(COP(=O)([O-])OP(=O)([O-])OC[C@H]1O[C@@H](N2C=NC3=C2N=CN=C3N)[C@H](O)[C@@H]1OP(=O)([O-])[O-])[C@@H](O)C(=O)NCCC(=O)NCCSC(=O)CC1=CNC2=C1C=CC=C2
- Ferredoxin (reduced) 2[4Fe-4S] (MNXM96998; biggM:fdred)
- indole-3-pyruvate (MNXM315; chebi:17640), C11H8NO3, charge -1, SMILES O=C([O-])C(=O)CC1=CNC2=C1C=CC=C2
- CoA (MNXM727276; chebi:57287), C21H32N7O16P3S, charge -4, SMILES CC(C)(COP(=O)([O-])OP(=O)([O-])OC[C@H]1O[C@@H](N2C=NC3=C2N=CN=C3N)[C@H](O)[C@@H]1OP(=O)([O-])[O-])[C@@H](O)C(=O)NCCC(=O)NCCS
- Ferredoxin (oxidized) 2[4Fe-4S] (MNXM96997; biggM:fdox)

The same reaction in each source database:
- ModelSEED rxn10561 (indolepyruvate ferredoxin oxidoreductase; IOR): CoA + Indolepyruvate + 2 ferredoxin (oxidized) 2[4Fe-4S] = CO2 + H+ + S-2-(Indol-3-yl)acetyl-CoA + 2 ferredoxin (reduced) 2[4Fe-4S]
